# The Multicomponent Putative SpoIIIAE Exporter (SpoIIIA-E) Family (TC 9.B.70)

Transporter Classification Database family. Class 9: Incompletely Characterized Transport Systems; subclass 9.B: Putative transport proteins.

The SpoIIIAA-AH operon encodes 8 proteins, all of which are required for activation of sigma G during spore development in Bacillus subtilis. Mutations in any one of these genes blocks sporulation. This operon is transcribed from a sigma E promoter in the mother cell after asymmetric cell division. SpoIIIAH is known to have a single N-terminal TMS with the remainder of the proteins facing outward. It interacts with SpoIIQ which is present on the forespore cell surface. These two proteins possibly function as a 'zipper' to facilitate engulfment (Blaylock et al., 2004). The other proteins may serve as a protein export system with SpoIIIAA serving as the ATPase and SpoIIIAE serving as the substrate protein. SpoIIIAA is an ATPase with Walker A and B motifs, both of which are essential for sporulation. Residues 97-246 show weak similarity to residues 252-404 of FtsY (TC #3.A.5.1.1), the bacterial equivalent of the SRP receptor subunit. It also shows similarity in the Walker A (GX4GKT) and B (Hy4DE) motifs with the ABC proteins of the ABC superfamily (TC #3.A.1.14.2 and #3.A.1.4.1, respectively). SpoIIIAA is a member of the triple A or VirB11 family.

SpoIIIAE is a 405 aa protein with 7 putative TMSs. It appears to have an N-terminal Sec-type signal peptide followed by TMSs 2-7. Residues 200-350 appear to show very limited sequence similarity with many transport proteins from different families. These include: 2.A.23.1.4 (CPA1); 9.A.15.1.1(YhaG); 3.A.7.1.1. (VirB6); 2.A.31.3.2 (AE); 3.A.1.1.14 (AraH in ABC); 2.A.52.1.4 (NiCoT); 2.A.6.2.15 (RND) and 4.A.1.2.4 (Tre(Glc-PTS)). The significance of these observations is not known. These regions in SpoIIIAE and the other transporters generally show 2 TMSs, a hydrophilic loop of ~50 aas, and 2 more TMSs. SpoIIIAE may possibly be exported from the mother cell via the SpoIIIA exporter and inserted into the forespore membrane where it might function as a small molecule permease to promote sigma G-activation. All other constituents of the system have 1-3 TMS (see below) and may form part of the export system. Based on the similarity of SpoIIIAH to a component of type III secretion systems, Camp and Losick (2008) have suggested that signalling is mediated by a channel that links the mother cell to the forespore.

At an early stage during Bacillus subtilis endospore development, the bacterium divides asymmetrically to produce two daughter cells. The smaller cell (forespore) differentiates into the endospore, while the larger cell (mother cell) becomes a terminally differentiated cell that nurtures the developing forespore. During development the mother cell engulfs the forespore to produce a protoplast, surrounded by two bilayer membranes, which separate it from the cytoplasm of the mother cell. The activation of σG, which drives late gene expression in the forespore, follows forespore engulfment and requires expression of the spoIIIA locus in the mother cell. One of the spoIIIA-encoded proteins SpoIIIAH is targeted specifically to the membrane surrounding the forespore, through an interaction of its C-terminal extracellular domain with the C-terminal extracellular domain of the forespore membrane protein SpoIIQ (P71044). Meisner et al., 2008 identified a homologous relationship between the C-terminal domain of SpoIIIAH and the YscJ/FliF protein family, members of which form multimeric rings involved in type III secretion systems and flagella. If SpoIIIAH forms a similar ring structure, it may also form a channel between the mother cell and forespore membranes. To test this hypothesis Meisner et al., 2008 developed a compartmentalized biotinylation assay, which they used to show that the C-terminal extracellular domain of SpoIIIAH is accessible to enzymatic modification from the forespore cytoplasm. These and other results led them to suggest that SpoIIIAH forms part of a channel between the forespore and mother cell that is required for the activation of σG.

Sporulating Bacillus subtilis cells assemble a multimeric membrane complex connecting the mother cell and developing spore that is required to maintain forespore differentiation (Rodrigues et al. 2016). An early step in the assembly of this transenvelope complex (called the A-Q complex) is an interaction between the extracellular domains of the forespore membrane protein SpoIIQ and the mother cell membrane protein SpoIIIAH. This interaction provides a platform onto which the remaining components of the complex assemble and also functions as an anchor for cell-cell signalling and morphogenetic proteins involved in spore development. SpoIIQ is required to recruit SpoIIIAH to the sporulation septum on the mother cell side. Rodrigues et al. 2016 identified GerM, a lipoprotein previously implicated in spore germination, as the missing factor required for SpoIIQ localization. GerM and SpoIIIAH, derived from the mother cell, and SpoIIQ, from the forespore, have reciprocal localization dependencies suggesting they constitute a tripartite platform for the assembly of the A-Q complex and a hub for the localization of mother cell and forespore proteins.

During engulfment, an essential channel, the so-called feeding tube apparatus, crosses both membranes to create a direct conduit between the mother cell and the forespore. At least nine proteins are required to create this channel, including SpoIIQ and SpoIIIAA-AH. Zeytuni et al. 2017 presented the near-atomic resolution structure of SpoIIIAG, determined by single-particle cryo-EM. A 3D reconstruction revealed that SpoIIIAG assembles into a large and stable 30-fold symmetric complex with a mushroom-like architecture. The complex is collectively composed of three distinctive circular structures: a 60-stranded vertical β-barrel that forms a large inner channel encircled by two concentric rings, one β-mediated and the other formed by repeats of a ring-building motif (RBM), common to the architecture of various dual membrane secretion systems of distinct function. The structure shows that SpoIIIAG exhibits a dramatic adaptation of the RBM fold with a β-triangle insertion that assembles into the prominent channel, the dimensions of which suggest the potential passage of large macromolecules between the mother cell and forespore during the feeding process. Indeed, mutation of residues located at key interfaces between monomers of this RBM resulted in severe defects both in vivo and in vitro (Zeytuni et al. 2017).

The reactions thought to be catalyzed by the SpoIIIA exporter is:

Small molecules(mother cell), SpoIIIAE(mother cell) and other proteins(mother cell) → small molecules(forespore), SpoIIIAE(forespore membrane) and other proteins(forespore)